Sprouting angiogenesis enabled by akr1a1a, insra and insrb Drer
GO-CAM causal activity model. Organism: Danio rerio.
Gene products: akr1a1a, insra, insrb

Activities:
1. activity of akr1a1a [mutant phenotype: PMID 34278746]
   is causally upstream of or within sprouting angiogenesis [mutant phenotype: PMID 34278746]
2. activity of akr1a1a [mutant phenotype: PMID 34278746]
   is causally upstream of or within glucose homeostasis [mutant phenotype: PMID 34278746]
3. activity of insra [mutant phenotype: PMID 34278746]
   is causally upstream of or within sprouting angiogenesis [mutant phenotype: PMID 34278746]
4. activity of insrb [mutant phenotype: PMID 34278746]
   is causally upstream of or within sprouting angiogenesis [mutant phenotype: PMID 34278746]